IMP biosynthesis via de novo pathway in Brucella abortus (strain 2308)

Class: Purine metabolism

Sub-pathway: 5-amino-1-(5-phospho-D-ribosyl)imidazole from N(2)-formyl-N(1)-(5-phospho-D-ribosyl)glycinamide
Step 1 of 2: Phosphoribosylformylglycinamidine synthase subunit PurL, gene purL (BAB1_0857), UniProt Q2YNG6, EC 6.3.5.3
  N(2)-formyl-N(1)-(5-phospho-beta-D-ribosyl)glycinamide + L-glutamine + ATP + H2O = 2-formamido-N(1)-(5-O-phospho-beta-D-ribosyl)acetamidine + L-glutamate + ADP + phosphate + H(+) [RHEA:17129]
  Location: Cytoplasm
  Evidence for the pathway: by sequence model
Step 1 of 2: Phosphoribosylformylglycinamidine synthase subunit PurQ, gene purQ (BAB1_0860), UniProt Q2YNG3, EC 6.3.5.3, 3.5.1.2
  N(2)-formyl-N(1)-(5-phospho-beta-D-ribosyl)glycinamide + L-glutamine + ATP + H2O = 2-formamido-N(1)-(5-O-phospho-beta-D-ribosyl)acetamidine + L-glutamate + ADP + phosphate + H(+) [RHEA:17129]
  L-glutamine + H2O = L-glutamate + NH4(+) [RHEA:15889]
  Location: Cytoplasm
  Evidence for the pathway: by sequence model
Step 2 of 2: Phosphoribosylformylglycinamidine cyclo-ligase, gene purM (BAB1_0731), UniProt Q2YN59, EC 6.3.3.1
  2-formamido-N(1)-(5-O-phospho-beta-D-ribosyl)acetamidine + ATP = 5-amino-1-(5-phospho-beta-D-ribosyl)imidazole + ADP + phosphate + H(+) [RHEA:23032]
  Location: Cytoplasm
  Evidence for the pathway: by sequence model

Sub-pathway: 5-amino-1-(5-phospho-D-ribosyl)imidazole-4-carboxamide from 5-amino-1-(5-phospho-D-ribosyl)imidazole-4-carboxylate
Step 1 of 2: Phosphoribosylaminoimidazole-succinocarboxamide synthase, gene purC (BAB1_0862), UniProt Q2YNG1, EC 6.3.2.6
  5-amino-1-(5-phospho-D-ribosyl)imidazole-4-carboxylate + L-aspartate + ATP = (2S)-2-[5-amino-1-(5-phospho-beta-D-ribosyl)imidazole-4-carboxamido]succinate + ADP + phosphate + 2 H(+) [RHEA:22628]
  Evidence for the pathway: by sequence model

Sub-pathway: 5-formamido-1-(5-phospho-D-ribosyl)imidazole-4-carboxamide from 5-amino-1-(5-phospho-D-ribosyl)imidazole-4-carboxamide (10-formyl THF route)
Step 1 of 1: Bifunctional purine biosynthesis protein PurH, gene purH (BAB1_1824), UniProt Q2YLH0, EC 2.1.2.3, 3.5.4.10
  (6R)-10-formyltetrahydrofolate + 5-amino-1-(5-phospho-beta-D-ribosyl)imidazole-4-carboxamide = 5-formamido-1-(5-phospho-D-ribosyl)imidazole-4-carboxamide + (6S)-5,6,7,8-tetrahydrofolate [RHEA:22192]
  IMP + H2O = 5-formamido-1-(5-phospho-D-ribosyl)imidazole-4-carboxamide [RHEA:18445]
  Evidence for the pathway: by sequence model

Sub-pathway: IMP from 5-formamido-1-(5-phospho-D-ribosyl)imidazole-4-carboxamide
Step 1 of 1: Bifunctional purine biosynthesis protein PurH, gene purH (BAB1_1824), UniProt Q2YLH0, EC 2.1.2.3, 3.5.4.10
  (6R)-10-formyltetrahydrofolate + 5-amino-1-(5-phospho-beta-D-ribosyl)imidazole-4-carboxamide = 5-formamido-1-(5-phospho-D-ribosyl)imidazole-4-carboxamide + (6S)-5,6,7,8-tetrahydrofolate [RHEA:22192]
  IMP + H2O = 5-formamido-1-(5-phospho-D-ribosyl)imidazole-4-carboxamide [RHEA:18445]
  Evidence for the pathway: by sequence model
